(2E)-5-Methylhexa-2,4-dienoyl-CoA (cpd15172) in ModelSEED biochemistry

formula C28H40N7O17P3S, charge -4, mass 872.0; SMILES CC(C)=C/C=C/C(=O)SCCNC(=O)CCNC(=O)[C@H](O)C(C)(C)COP(=O)([O-])OP(=O)([O-])OC[C@H]1O[C@@H](n2cnc3c(N)ncnc32)[C@H](O)[C@@H]1OP(=O)([O-])[O-]; InChIKey IFMYVRQEHQTINS-MEOYLLPMSA-J

KEGG C16468; MetaCyc CPD-12904

Formed in:
- 5-Methylhex-4-enoyl-CoA + Acceptor <=> (2E)-5-Methylhexa-2,4-dienoyl-CoA + Donor-H2 (rxn22231, EC 1.3.99.-)
Consumed in:
- FADH2 + (2E)-5-Methylhexa-2,4-dienoyl-CoA => FAD + 5-Methylhex-4-enoyl-CoA (rxn07881, EC 1.3.99.-)
- H2O + (2E)-5-Methylhexa-2,4-dienoyl-CoA <=> 3-Hydroxy-5-methylhex-4-enoyl-CoA (rxn07882, EC 4.2.1.-, 4.2.1.17)